Reaction: H(+) (MNXM1) + chloride (MNXM735978) + 2-chloro-3-methyl-dienelactone (MNXM8054) = 2,5-dichloro-3-methyl-muconolactone (MNXM9773)
Mass and charge balanced.
Compounds:
- H(+) (MNXM1; mnx:PROTON), H, charge 1, SMILES [H+]
- chloride (MNXM735978; chebi:17996), Cl, charge -1, SMILES [Cl-]
- 2-chloro-3-methyl-dienelactone (MNXM8054; metacycM:CPD-10848), C7H4ClO4, charge -1, SMILES CC1=C(Cl)C(=O)O/C1=C/C(=O)[O-]
- 2,5-dichloro-3-methyl-muconolactone (MNXM9773; metacycM:CPD-10851), C7H5Cl2O4, charge -1, SMILES CC1=C(Cl)C(=O)OC1C(Cl)C(=O)[O-]

The same reaction in each source database:
- ModelSEED: 2,5-dichloro-3-methyl-muconolactone = H+ + Cl- + 2-chloro-3-methyl-dienelactone

Names: RXN-10105.c

Source identifiers: ModelSEED rxn20859
MetaNetX MNXR175754
